szy-18 (WB:WBGene00077746)
Organism: Caenorhabditis elegans
Type: Gene Ontology causal activity model

Annotated activities:
- WBGene00077746 acts causally upstream of or within centrosome duplication [PMID 17446307]
- WBGene00077746 acts causally upstream of or within cell division [PMID 17446307]
- WBGene00077746 acts causally upstream of or within centrosome cycle [PMID 17446307]